Organism: Homo sapiens

Regulation collected from pathway and interaction resources:
- ATM (Serine-protein kinase ATM) acts on [this gene product] [SPIKE; PMID 17525332]
- Signalling regulators without a cited paper, each activates [this gene product]: MAGI3 [KEGG]
- E2F4 (Transcription factor E2F4) regulates transcription of [this gene product] [HTRIdb; PMID 17531812]
- FOXP3 (Forkhead box protein P3) regulates transcription of [this gene product] [HTRIdb; PMID 20554955]
- HIF1A (Hypoxia-inducible factor 1-alpha) regulates transcription of [this gene product] [HTRIdb; PMID 19828020]
- Binding partners, no direction known: PTPN13 [ELM, HINT, HPRD, IntAct, LMPID, Lit-BM-17; PMID 12095257, 20430886, 14698303, 17240990, 20839809]; RAP2A [BioGRID, HINT, HPRD; PMID 11524421, 33961781, 12581858]; YWHAG [HINT, HPRD; PMID 35271311, 36931259, 15324660]

Intercellular roles and location: intracellular, plasma membrane

Target: RAPGEF6
Identifier: Q8TEU7
Protein name: Rap guanine nucleotide exchange factor 6